MNXR151299: UDP-L-rhamnose:flavanone-7-O-glucoside 2''-O-beta-L-rhamnosyltransferase

Reaction: UDP (MNXM1102128) + flavanone 7-O-[alpha-L-rhamnosyl-(1->2)-beta-D-glucoside] (MNXM17815) + H(+) (MNXM1) = UDP-beta-L-rhamnose (MNXM1104675) + flavanone 7-O-beta-D-glucoside (MNXM6134)
Mass and charge balanced.
EC numbers: 2.4.1.236 (flavanone 7-O-glucoside 2''-O-beta-L-rhamnosyltransferase)

The same reaction in each source database:
- KEGG R07337 (UDP-L-rhamnose:flavanone-7-O-glucoside 2''-O-beta-L-rhamnosyltransferase): UDP-L-rhamnose + Flavanone 7-O-beta-D-glucoside <=> UDP + Flavanone 7-O-[alpha-L-rhamnosyl-(1->2)-beta-D-glucoside]
- MetaCyc RXN-5001: UDP-beta-L-rhamnose + a flavanone-7-O-beta-D-glucoside => a flavanone 7-O-[alpha-L-rhamnosyl-(1->2)]-beta-D-glucoside + UDP + H+
- Rhea 15473: flavanone 7-O-beta-D-glucoside + UDP-beta-L-rhamnose = flavanone 7-O-[alpha-L-rhamnosyl-(1->2)-beta-D-glucoside] + UDP + H(+)
- ModelSEED rxn05078 (UDP-L-rhamnose:flavanone-7-O-glucoside 2''-O-beta-L-rhamnosyltransferase; 2''-O-beta-L-rhamnosyltransferase; R07337; UDP-L-rhamnose:flavanone-7-O-glucoside): UDP-L-rhamnose + Flavanone 7-O-glucoside = UDP + Flavanone 7-O-[beta-L-rhamnosyl-(1->2)-beta-D-glucoside]
- ModelSEED rxn24030 (1->2 UDP-rhamnosyltransferase; RXN-5001.c; UDP-L-rhamnose:flavanone-7-O-glucoside 2''-O-beta-L-rhamnosyltransferase; UDP-rhamnose:flavanone-7-O-glucoside-2''-O-rhamnosyltransferase; flavanone 7-O-glucoside 2''-O-beta-L-rhamnosyltransferase): UDP-L-rhamnose + FLAVANONE-7-O-GLUCOSIDES = UDP + Flavonone-rhamnosyl-glucosides
